Organism: Escherichia coli K-12 MG1655
Source: RegulonDB 14.5
Location: 518340-519765, reverse strand
Promoter sequences: the transcription start is the capital letter

Genes in order:
1. tesA (b0494): multifunctional acyl-CoA thioesterase I and protease I and lysophospholipase L1
2. ybbO (b0493): NADP+-dependent aldehyde reductase YbbO

Transcription units:
- tesA, ybbO, from promoter tesAp, start -184 from tesA, sequence caaagccgacgtgcttcgcgcgcaactttgcccgcgcttcttcgtccatattatgtagcgGttgtcccaccagactcactt. Weak evidence.

Operon: tesA-ybbO
